Reaction: UDP-N-acetyl-D-glucosamine:O-glycosyl-glycoprotein (N-acetyl-D-glucosamine to N-acetyl-D-galactosamine of beta-D-galactosyl-1,3-N-acetyl-D-galactosaminyl-R) beta-1,6-N-acetyl-D-glucosaminyltransferase
KEGG reaction R04575

Equation:
UDP-N-acetyl-alpha-D-glucosamine + beta-D-Galactosyl-1,3-N-acetyl-alpha-D-galactosaminyl-R <=> UDP + beta-D-Galactosyl-1,3-(N-acetyl-beta-D-glucosaminyl-1,6)-N-acetyl-D-galactosaminyl-R

Compounds:
* UDP (C00015, C9H14N2O12P2)
* UDP-N-acetyl-alpha-D-glucosamine (C00043, C17H27N3O17P2)
* beta-D-Galactosyl-1,3-N-acetyl-alpha-D-galactosaminyl-R (C04750, C14H24NO11R)
* beta-D-Galactosyl-1,3-(N-acetyl-beta-D-glucosaminyl-1,6)-N-acetyl-D-galactosaminyl-R (C04902, C22H37N2O16R)

Substrate-product pairs:
* UDP / UDP-N-acetyl-alpha-D-glucosamine (RC00005)
* beta-D-Galactosyl-1,3-N-acetyl-alpha-D-galactosaminyl-R / beta-D-Galactosyl-1,3-(N-acetyl-beta-D-glucosaminyl-1,6)-N-acetyl-D-galactosaminyl-R (RC00059)

Enzymes:
* beta-1,3-galactosyl-O-glycosyl-glycoprotein beta-1,6-N-acetylglucosaminyltransferase (EC 2.4.1.102)

Comment:
* Same as: R05912

Cross-references:
* RHEA: 18708
